Berzins2022 - Crypthecodinium cohnii medium scale model (BioModels MODEL2112300001): Steroid biosynthesis
Organism: Crypthecodinium cohnii
2 reactions.

1. S adenosyl methionine delta 24 sterol c methyltransferase (SAM24MT), EC 2.1.1.41
   S-Adenosyl-L-methionine + Zymosterol <=> S-Adenosyl-L-homocysteine + Fecosterol  (cytoplasm)
   Note: Included by getKEGGModelForOrganism (using HMMs)

2. Cycloartenol 24-C-methyltransferase (CYARTMT), EC 2.1.1.41
   S-Adenosyl-L-methionine + Cycloartenol <=> S-Adenosyl-L-homocysteine + 24-Methylidenecycloartanol  (cytoplasm)
   Note: Included by getKEGGModelForOrganism (using HMMs)